Organism: Homo sapiens

Regulation collected from pathway and interaction resources:
- GBE1 (1,4-alpha-glucan-branching enzyme) inhibits [this complex] [SIGNOR; PMID 26199317]
- GYS1 (Glycogen [starch] synthase, muscle) activates [this complex] [SIGNOR; PMID 26882899]
- GYS2 (Glycogen [starch] synthase, liver) activates [this complex] [SIGNOR; PMID 26882899]

Target: CHEBI:58885+GYG2
Identifier: complex of CHEBI:58885_O15488